Pathway figure: T cell metabolism drives T cell fate and function in to eliminate tumors
Paper: The Complex Integration of T cell Metabolism and Immunotherapy. Matthew Z. Madden, et al. Cancer Discov. ;11(7):1636-1643. PMC8295173, F1
Possible Homo sapiens genes, matched automatically to the figure's text: CD28, ARG1, CTLA4, APC, CD80, CD86

Caption: Naïve T cells rely on oxidative metabolism (OXPHOS) and maintain robust mitochondrial quality control. After activation with co-stimulation through receptors including CD28 that activate the mTORC1 pathway, effector T cells increase glucose and glutamine (Gln) metabolism to support effector function. If antigen is cleared, effector cells can enter a long-lived memory state with stem cell-like properties. If antigen remains, as often occurs in long-term tumor elimination processes, inhibitory receptors such as PD-1 and CTLA4 can reshape T cell metabolism to reduce pathways that characterize effector T cells and lead to multiple metabolic impairments. Exhausted T cells demonstrate reduced glucose and glutamine metabolism, low quality dysfunctional mitochondrial, and a dependance on fatty acid oxidation (FAO). Potentially contributing to T cell disfunction in the tumor microenvironment are low levels of oxygen (pO2), low levels of tryptophan (Trp) metabolized by the kynurenine pathway including indoleamine 2,3-dioxygenase (IDO), low levels of arginine (Arg) metabolized by arginase (ARG1), high levels of lactate, and potentially competition for glucose with cancer cells. Figure created with Biorender.com.
